Phospholipase D signaling pathway
Signed signalling graph, receptors to effectors. Organism: Homo sapiens.
Genes (116): ADCY1, ADCY2, ADCY3, ADCY4, ADCY5, ADCY6, ADCY7, ADCY8, ADCY9, AGTR1, AKT1, AKT2, AKT3, ARF1, ARF6, AVP, AVPR1A, AVPR1B, AVPR2, CXCL8, CXCR1, CXCR2, CYTH1, CYTH2, CYTH3, CYTH4, EGF, EGFR, F2R, FCER1A, FCER1G, FYN, GAB1, GAB2, GNA12, GNA13, GNAS, GRB2, GRM1, GRM2, GRM3, GRM4, GRM5, GRM6, GRM7, GRM8, HRAS, INS, INSR, KIT, KITLG, KRAS, LOC102723407, LPAR1, LPAR2, LPAR3, LPAR4, LPAR5, LPAR6, MAP2K1, MAP2K2, MAPK1, MAPK3, MRAS, MS4A2, MTOR, NRAS, PDGFA, PDGFB, PDGFC, PDGFD, PDGFRA, PDGFRB, PIK3CA, PIK3CB, PIK3CD, PIK3CG, PIK3R1, PIK3R2, PIK3R3, PIK3R5, PIP5K1A, PIP5K1B, PIP5K1C, PLCB1, PLCB2, PLCB3, PLCB4, PLCG1, PLCG2, PLD1, PLD2, PRKCA, PTGFR, PTK2B, PTPN11, RAF1, RALA, RALB, RALGDS, RAPGEF3, RAPGEF4, RHEB, RHOA, RRAS, RRAS2, SHC1, SHC2, SHC3, SHC4, SOS1, SOS2, SPHK1, SYK, TSC1, TSC2

- KITLG activates (+) EGFR
- PDGFA (any of PDGFA, PDGFB, PDGFC, PDGFD) activates (+) EGFR
- INS activates (+) EGFR
- EGF activates (+) EGFR
- EGFR (any of EGFR, INSR, KIT, PDGFRA, PDGFRB) activates (+) PIK3R5; SHC2; GAB1; PTPN11; PLCG1; GRB2
- GRB2 activates (+) SOS1
- PLCG1 (any of PLCG1, PLCG2) activates (+) diglyceride; 1D-myo-inositol 1,4,5-trisphosphate
- PTPN11 activates (+) SOS1
- GAB1 (any of GAB1, GAB2) activates (+) SOS1
- SHC2 (any of SHC2, SHC4, SHC3, SHC1) activates (+) SOS1
- SOS1 (any of SOS1, SOS2) activates (+) RRAS2
- RRAS2 (any of RRAS2, MRAS, HRAS, KRAS, NRAS, RRAS) activates (+) RALGDS
- RALGDS activates (+) RALA
- RALA (any of RALA, RALB) activates (+) PLD1
- Thrombin activates (+) LPAR6
- Ile(5)-angiotensin II activates (+) LPAR6
- L-glutamic acid activates (+) LPAR6
- 1-acyl-sn-glycerol 3-phosphate activates (+) LPAR6
- prostaglandin F2alpha activates (+) LPAR6
- CXCL8 activates (+) LPAR6
- 102723407 activates (+) FCER1A
- FCER1A (any of FCER1A, MS4A2, FCER1G) activates (+) FYN; SYK
- SYK activates (+) GAB2
- FYN activates (+) GAB2
- GAB2 activates (+) PIK3R5
- PIK3R5 (any of PIK3R5, PIK3CA, PIK3CB, PIK3CD, PIK3CG, PIK3R1, PIK3R2, PIK3R3) activates (+) 1-phosphatidyl-1D-myo-inositol 3,4,5-trisphosphate
- 1-phosphatidyl-1D-myo-inositol 3,4,5-trisphosphate activates (+) AKT3; RHOA; ARF1
- ARF1 (any of ARF1, ARF6) activates (+) PLD1
- RHOA activates (+) PLD1
- AKT3 (any of AKT3, AKT1, AKT2) inhibits (-) TSC1
- TSC1 (any of TSC1, TSC2) inhibits (-) RHEB
- RHEB activates (+) MTOR
- AVP activates (+) LPAR6
- LPAR6 (any of LPAR6, AGTR1, LPAR1, F2R, LPAR3, LPAR4, GRM1, GRM2, GRM3, GRM4, GRM5, GRM6, GRM7, GRM8, CXCR1, CXCR2, AVPR1A, AVPR1B, AVPR2, LPAR5, PTGFR, LPAR2) activates (+) PLCB1; GNA13; GNAS; GNA12
- GNA12 activates (+) PTK2B
- PTK2B activates (+) RHOA
- GNAS activates (+) ADCY1
- ADCY1 (any of ADCY1, ADCY2, ADCY3, ADCY5, ADCY6, ADCY7, ADCY8, ADCY9, ADCY4) activates (+) 3',5'-cyclic AMP
- 3',5'-cyclic AMP activates (+) RAPGEF3
- RAPGEF3 (any of RAPGEF3, RAPGEF4) activates (+) RRAS2
- RRAS2 (any of RRAS2, RRAS) activates (+) PLD1
- GNA13 activates (+) PIK3CG
- PIK3CG activates (+) 1-phosphatidyl-1D-myo-inositol 3,4,5-trisphosphate
- 1-phosphatidyl-1D-myo-inositol 3,4,5-trisphosphate activates (+) CYTH4
- CYTH4 (any of CYTH4, CYTH3, CYTH2, CYTH1) activates (+) ARF1
- ARF1 activates (+) PLD1
- PLCB1 (any of PLCB1, PLCB2, PLCB3, PLCB4) activates (+) diglyceride
- diglyceride activates (+) PRKCA
- PRKCA activates (+) PLD1
- PLD1 (any of PLD1, PLD2) activates (+) phosphatidic acid
- phosphatidic acid activates (+) MTOR; RAF1; SPHK1
- SPHK1 activates (+) sphingosine 1-phosphate
- RAF1 activates (+) MAP2K1
- MAP2K1 (any of MAP2K1, MAP2K2) activates (+) MAPK1
- MAPK1 (any of MAPK1, MAPK3) activates (+) Host-virus interaction